MNXR135071: aldehyde:NAD+ oxidoreductase

Reaction: NADH + Acid = an aldehyde + NAD(+) + H2O
Not balanced or not checked.
Compounds:
- NADH (MNXM10; chebi:57945), C21H27N7O14P2, charge -2, SMILES NC(=O)C1=CN([C@@H]2O[C@H](COP(=O)([O-])OP(=O)([O-])OC[C@H]3O[C@@H](N4C=NC5=C4N=CN=C5N)[C@H](O)[C@@H]3O)[C@@H](O)[C@H]2O)C=CC1
- Acid (MNXM162495; keggC:C00174)
- an aldehyde (MNXM277; chebi:17478), CHO*, charge 0, SMILES [*]C=O
- NAD(+) (MNXM8; chebi:57540), C21H26N7O14P2, charge -1, SMILES NC(=O)C1=CC=C[N+]([C@@H]2O[C@H](COP(=O)([O-])OP(=O)([O-])OC[C@H]3O[C@@H](N4C=NC5=C4N=CN=C5N)[C@H](O)[C@@H]3O)[C@@H](O)[C@H]2O)=C1
- H2O (WATER; mnx:WATER), H2O, charge 0, SMILES [H]O[H]
EC numbers: 1.2.1.3 (aldehyde dehydrogenase (NAD(+))); 1.2.1.5 (aldehyde dehydrogenase [NAD(P)(+)])

The same reaction in each source database:
- ModelSEED rxn05879 (aldehyde:NAD+ oxidoreductase): H2O + NAD + RCHO = NADH + H+ + Acid
